(5S)-3-acetyl-6,6-dimethyl-5-hydroxy-hept-2-enoyl-[AprC acyl-carrier protein] (cpd48455) in ModelSEED biochemistry

formula C25H41N3O12PR2S, charge -1; SMILES *[NH2+][C@@H](COP(=O)([O-])OCC(C)(C)[C@@H](O)C(=O)NCCC(=O)NCCSC(=O)/C=C(\CC(=O)[O-])C[C@H](O)C(C)(C)C)C(*)=O

MetaCyc 3-Ac-5-OH-6-6-DiMe-Hept-2-enoyl-AprC

Formed in:
- (5S)-3-acetyl-3,5-dihydroxy-6,6-dimethyl-3-acetyl-heptanoyl[AprC acyl-carrier protein] <=> H2O + (5S)-3-acetyl-6,6-dimethyl-5-hydroxy-hept-2-enoyl-[AprC acyl-carrier protein] (rxn57974)
Consumed in:
- H+ + (5S)-3-acetyl-6,6-dimethyl-5-hydroxy-hept-2-enoyl-[AprC acyl-carrier protein] <=> CO2 + (5S)-5-hydroxy-3,6,6-trimethylhept-2-enoyl-[AprC acyl-carrier protein] (rxn58259)